Phthalic Acids
Rattus norvegicus, Comparative Toxicogenomics Database, MeSH D010795

Phthalic Acids results in increased expression of mRNA:
- Aacs, Abca5, Abcc9, Abhd13, Acaca, Adam19, Adam6, Adamtsl1, Adap2, Adipor2, Adnp, Agtpbp1, Ahcy, Ahcyl1, Ahnak, Akap9, Akr1c14, Akt2, Alg10, Alg13, Ankib1, Ankrd13c, Ankrd33b, Anp32e, Anxa3, Anxa7, Ap1s3, Aplf, Arf1, Arglu1, Arid5a, Arih1, Arih2, Armcx5, Arpp19, Asf1a, Asxl2, Atf7ip, Atg7, Atl2, Atp11b, Atp5f1a, Atrip, Bag3, Bmi1, Bnip3, Bptf, C1galt1c1, C1h10orf88, C1qa, C2cd5, Canx, Caprin1, Carmil1, Cbl, Ccdc186, Ccdc32, Ccn2, Ccn3, Ccnd2, Ccndbp1, Ccni, Cdc14b, Cdca7, Cep76, Cfc1, Cfh, Chmp1a, Chmp4b, Chp1, Clec4a1, Cnot6, Col6a5, Cox15, Cpeb1, Cplx2, Cpsf6, Crebzf, Cstf2, Ctnnal1, Ctsl, Cul4b, Cyb561d1, Cyb5r4, Cyp2j3, Dbnl, Ddx10, Ddx17, Det1, Dhcr24, Dhx16, Dhx37, Dicer1, Dld, Dmrtc1a, Dnajc18, Dok2, Dram2, Dtwd2, Dync1i1, Edc3, Ednra, Ehd3, Eif3j, Eif4g2, Elf1, Elk4, Elp1, Emc10, Emp1, Epha7, Ermp1, Etf1, Etfrf1, Etnk1, Etv1, Evi2a, Exoc1, Exoc5, Eya3, Fam20b, Fam8a1, Fasn, Fbxl7, Fbxo28, Fgf13, Fndc3b, Fndc3c1, Foxk2, Fzr1, Gabarap, Gal, Galnt1, Galnt11, Gas2l1, Get1, Glb1l, Gmps, Gnai1, Gng10, Gnpat, Gnrhr, Golm1, Grb10, Grip1, Gstp1, Gtf2a1, Hars2, Hdac1, Hdgfl3 (PMID 21061450)
- Heca, Hnrnpf, Hnrnph1, Homez, Il24, Impa1, Ints6l, Ipo5, Irag2, Ireb2, Isca1, Itga6, Itgb1, Jade1, Jcad, Katnb1, Kctd3, Kdm5b, Kif1a, Kif21a, Kif2a, Kif5c, Klhl4, Krt19, Laptm4a, Lats2, Ldha, Lgr4, Lig3, Lman1, Lrrc10b, Lrrc56, Lrrc59, Lyrm7, Lyst, Maoa, Map1b, Mapk1, Mapre1, Mcm10, Me2, Melk, Mesd, Mk1, Mllt3, Mllt6, Mob1b, Mpeg1, Mrc1, Mroh4, Msmo1, Mtch2, Mtss1, Mtus1, Myh8, Myo9a, Nacc1, Ncald, Nckap1, Nedd4, Nek9, Nfs1, Ninj1, Nipsnap3a, Nisch, Nploc4, Nptx2, Nrarp, Nsd1, Nsg1, Nup160, Nup50, Oat, Oga, Ostc, Pals2, Pcgf5, Pdcl, Pdcl3, Pde4dip, Pfn2, Pgs1, Pid1, Pigt, Pik3ap1, Plaat1, Plekhh1, Plxdc2, Pmpca, Pnn, Poldip2, Pole4, Polr2m, Pomt1, Pou3f4, Ppat, Ppil4, Ppm1d, Ppp3cb, Pramef12, Prnp, Prok2, Pros1, Prpf4, Prps2, Psmd5, Ptbp3, Ptpa, Ptpn7, Pus10, Rab1b, Rab35, Rapgef1, Rapgef2, Rc3h2, Rcc2, Reck, Relch, Rexo4, Rfk, Rflna, Rfx5, Rgs12, Rhoa, Rin3, Rnf11l2, Rnf146, Rnf187, Rnf34, Rnf5, Rnps1, Rorb, Rps6kb1, Rsu1, RT1-Da, Rtn4ip1, Rubcn, Runx3, Sbf1, Sc5d, Scgb1d2, Scly, Scn3b, Sec22a, Selenot, Senp2, Septin2, Sesn1, Sestd1, Sfi1 (PMID 21061450)
- Sfmbt1, Sft2d2, Sftpd, Sgta, Shprh, Slc12a1, Slc15a4, Slc22a1, Slc24a3, Slc25a44, Slc2a3, Slc30a1, Slc9a6, Slco2a1, Smad2, Smarca1, Smarce1, Snx6, Soat1, Sord, Sp1, Spata31, Sptbn1, Srp68, Srprb, Srpx, Srsf1, Srsf6, St3gal4, Stk17b, Stox2, Strn, Stx16, Stxbp1, Taf1, Tapt1, Tbc1d25, Tbk1, Tbl1xr1, Tceal8, Tdg, Tdrkh, Tgfb3, Thumpd1, Timp3, Tln2, Tmem41b, Tmem87a, Tmtc2, Tmx1, Tnf, Tns1, Tpm2, Tra2b, Tram1, Trim23, Trpm1, Tsc22d4, Tspan4, Ttc13, Ttc9, Ttc9c, Ttl, Ttpa, Tulp2, Txlna, Ubap2, Ube2d1, Ube2d3, Ube4a, Ubqln1, Uimc1, Upk3bl1, Uqcc4, Usp11, Usp34, Usp7, Vamp8, Vangl1, Vcl, Vps37c, Vps4b, Wdr5, Wfdc6a, Wls, Wnk3, Wnt2, Wsb2, Wwc2, Xbp1, Xrcc2, Ypel1, Zbtb10, Zbtb22, Zc3h11a, Zfpm1, Zmym2, Zfp142, Zfp496, Zfp521, Zfp655, Zfp668 (PMID 21061450)
- Abcg1, Cadps, Cd55, Cpe, Cpz, Cryab, Dab2, Dusp6, Enpep, Ezr, Fbp2, Hsd17b3, Hspb7, Krt8, Mdk, Mgat1, Myom2, Nexn, Nlrp6, Smpx, Stc1, Tcf21, Tes, Tnni1, Tnni3, Tpm1, Zmynd8 (PMID 15728792)
- Dvl3, Fgf8, Hpgds, Inhbb, Pdgfa, Rara, Rarg, Sry (PMID 22112501)

Phthalic Acids results in decreased expression of mRNA:
- Acp3, Actn2, Adam19, Aftph, Agpat3, Alb, Alg2, Alpl, Amn1, Ankrd11, Ankrd33b, Ankrd52, Ankrd6, Anks1b, Arfgef1, Arhgef17, Arid1b, Arid2, Asrgl1, Atcay, Atp2b3, Atpaf1, Avp, B3galt4, Bahcc1, Baz1b, Bcar3, Bckdhb, Bcl11a, Bpifa1, Cacng5, Ca2, Cbln1, Cc2d2a, Ccdc179, Ccl27, Cdca7, Cdh11, Cdk5r2, Cdk5rap2, Chrna4, Cnn3, Coq6, Cplx2, Cr2, Csf2, Csnk2a2, Ctnnd2, Cyp17a1, Dhx8, Dlgap3, Dmp1, Dnajc7, Edc3, Edem1, Eepd1, Efr3b, Eif5a2, Epo, Esr2, Etv1, Exoc3l1, Fam107b, Fam32a, Fam76b, Fam8a1, Fat4, Fcrla, Fgf13, Flna, Foxd3, Furin, Gbx2, Gdi1, Gigyf1, Gng3, Gpr155, Grhpr, Gria4, Grip1, Grk6, Gsta5, Gtpbp3, Hnf1a, Hook3, Hp, Hrh4, Hsd3b2, Htatsf1, Hycc2, Ifnb1, Ift88, Igf1r, Ino80e, Ints6l, Kif5c, Kifc3, Klhl5, Krt18, Lemd2, Lenep, Letm2, Lipg, Lrrc56, Mcm3ap, Mcpt3, Mettl21c, Morc2, Mpst, Mrm2, Mrpl37, Mtdh, Mybpc1, Mycl, Mycs, Nalf1, Ncam1, Nfic, Nfs1, Ngdn, Nisch, Nmb, Nmt2, Nos1, Noxo1, Npas2, Npr1, Nprl3, Nsun5, Nxn, Opn3, Or13p4, Osr2, P3h3, Pcolce, Pecr, Pfkfb3, Pik3ap1, Pinx1, Plekhb2, Plekhh2, Pln, Plod1, Plxdc1, Pmel, Pmpca, Pomt1, Pou2f2, Prrt3, Prrx2 (PMID 21061450)
- Prss37, Pth2r, Pus10, Pyroxd2, Rad51, Rad54l2, Rarres2, Rbis, Rbp3, Rcn3, Reep5, Rfxank, Rnf216, Rpap3, Rph3al, Rpl3, Rsf1, Rsu1, Rufy3, Runx3, Sacs, Sardh, Scx, Sephs1, Serpina11, Sfmbt1, Shprh, Skap2, Slc16a1, Slc16a13, Slc1a6, Slc27a3, Slc44a4, Slc45a1, Slc6a2, Slco3a1, Sobp, Sorbs1, Sox10, Sox2, Spmap2, St3gal6, Stk4, Stradb, Syn3, Tacr3, Tasp1, Tbc1d14, Tbc1d7, Tbx3, Tctn3, Tfap2a, Tgoln2, Thsd4, Tmc4, Tmem132e, Tmem164, Tmx1, Tnp1, Tpo, Tra2a, Trem2, Trim26, Ttr, Tulp1, Uba7, Ube2j2, Ubr2, Usp30, Usp40, Vamp1, Xpc, Zbtb10, Zbtb17, Zcchc12, Zdhhc22, Zfp133, Zfp385b, Zfp870, Zic3, Zmynd8, Zfp763, Zfp296, Zfp536, Zfp609, Zfp775 (PMID 21061450)
- Aacs, Aadat, Acaa1a, Acsl4, Adra1b, Alas1, Aldh1a3, Aldh1l1, Aldh2, Aldoc, Aox1, Asns, Ass1, Atp1b1, Atp4b, Baiap2, Bhmt, Cdkn1c, Cebpb, Cpt1b, Crabp2, Crispld2, Cyb5a, Cyp11a1, Cyp1a1, Dbi, Ddc, Ddit4, Decr1, Dhcr7, Dnm2, Ebp, Echs1, Elovl5, Elovl6, Entpd5, Epas1, Ephx1, Etfdh, F10, Fabp3, Fabp6, Fads1, Fads2, Fdft1, Fdps, Fdx1, Fdxr, Fgfr4, Flvcr2, Folr1, Gaa, Ggt7, Gja1, Glrx, Ackr5, Gsta1, Gstm2, Gsto1, Hao2, Hmgcr, Hmgcs1, Hmox1, Hpgd, Hsd3b1, Idh1, Idi1, Igfbp2, Inha, Insl3, Lss, Me1, Mgst1, Mir16-2, Mlxipl, Msmo1, Mvd, Myh6, Myrip, Npc2, Nppc, Olfm1, Osgin1, P2ry14, Pcyt2, Pdyn, Pebp1, Pgap2, Plaat3, Pnliprp2, Por, Prdx3, PRG1, Prkar2b, Prlr, Rasd1, Rln1, Sc5d, Scarb1, Scd, Scp2, Sdf4, Selenop, Sgk1, Slc16a6, Slc25a1, Slc25a20, Slc3a2, Slc7a8, Sod2, Sod3, Sqle, Ssr4, Star, Stc2, Syngr1, Tecr, Tfrc, Tmem176b, Tpi1, Tst, Vcam1, Vnn1, Vsnl1, Wfdc2 (PMID 15728792)
- Galr2, Grin1, Pdgfrb (PMID 15518916)
- Ar, Kiss1 (PMID 39248502)
- Lhx9, Nr5a1 (PMID 22112501)

Phthalic Acids affects the expression of mRNA:
- Calb2, Tnnt2 (PMID 15728792)
- Esr1 (PMID 39248502)

Interactions in context:
- [Pesticides co-treated with Dichlorodiphenyl Dichloroethylene co-treated with Phthalic Acids] results in decreased expression of CYP11A1 mRNA (PMID 34000504)
- [Pesticides co-treated with Phthalic Acids co-treated with Androgen Antagonists] results in decreased expression of CYP11A1 mRNA (PMID 29945228)
- [Pesticides co-treated with Dichlorodiphenyl Dichloroethylene co-treated with Phthalic Acids] results in decreased expression of CYP11B1 mRNA (PMID 34000504)
- [Pesticides co-treated with Phthalic Acids co-treated with Androgen Antagonists] results in decreased expression of CYP11B1 mRNA (PMID 29945228)
- [Pesticides co-treated with Dichlorodiphenyl Dichloroethylene co-treated with Phthalic Acids] results in decreased expression of CYP11B2 mRNA (PMID 34000504)
- [Pesticides co-treated with Phthalic Acids co-treated with Androgen Antagonists] results in decreased expression of CYP11B2 mRNA (PMID 29945228)
- [Pesticides co-treated with Dichlorodiphenyl Dichloroethylene co-treated with Phthalic Acids] results in decreased expression of CYP17A1 mRNA (PMID 34000504)
- [Pesticides co-treated with Phthalic Acids co-treated with Androgen Antagonists] results in decreased expression of CYP17A1 mRNA (PMID 29945228)
- [Pesticides co-treated with Dichlorodiphenyl Dichloroethylene co-treated with Phthalic Acids] results in decreased expression of DHCR7 mRNA (PMID 34000504)
- [Pesticides co-treated with Phthalic Acids co-treated with Androgen Antagonists] results in decreased expression of DHCR7 mRNA (PMID 29945228)
- [Pesticides co-treated with Phthalic Acids co-treated with Androgen Antagonists] results in increased expression of ESR1 mRNA (PMID 29945228)
- [Pesticides co-treated with Phthalic Acids co-treated with Androgen Antagonists] results in increased expression of ESR2 mRNA (PMID 29945228)
- [Pesticides co-treated with Phthalic Acids co-treated with Androgen Antagonists] results in increased expression of GATA4 mRNA (PMID 29945228)
- [Pesticides co-treated with Phthalic Acids co-treated with Androgen Antagonists] results in increased expression of HSD17B3 mRNA (PMID 29945228)
- [Pesticides co-treated with Phthalic Acids co-treated with Androgen Antagonists] results in decreased expression of HSD3B1 mRNA (PMID 29945228)
- [Pesticides co-treated with Dichlorodiphenyl Dichloroethylene co-treated with Phthalic Acids] results in decreased expression of INHA mRNA (PMID 34000504)
- [Pesticides co-treated with Dichlorodiphenyl Dichloroethylene co-treated with Phthalic Acids] results in decreased expression of INSL3 mRNA (PMID 34000504)
- [Pesticides co-treated with Phthalic Acids co-treated with Androgen Antagonists] results in decreased expression of INSL3 mRNA (PMID 29945228)
- [Pesticides co-treated with Dichlorodiphenyl Dichloroethylene co-treated with Phthalic Acids] results in decreased expression of LHCGR mRNA (PMID 34000504)
- [Pesticides co-treated with Phthalic Acids co-treated with Androgen Antagonists] results in increased expression of LHX1 mRNA (PMID 29945228)
- [Pesticides co-treated with Dichlorodiphenyl Dichloroethylene co-treated with Phthalic Acids] results in decreased expression of NR0B1 mRNA (PMID 34000504)
- [Pesticides co-treated with Phthalic Acids co-treated with Androgen Antagonists] results in increased expression of NTF3 mRNA (PMID 29945228)
- [Pesticides co-treated with Phthalic Acids co-treated with Androgen Antagonists] results in increased expression of PPARD mRNA (PMID 29945228)
- [Pesticides co-treated with Phthalic Acids co-treated with Androgen Antagonists] results in increased expression of RARA mRNA (PMID 29945228)
- [Pesticides co-treated with Phthalic Acids co-treated with Androgen Antagonists] results in increased expression of RHOX5 mRNA (PMID 29945228)
- [Pesticides co-treated with Dichlorodiphenyl Dichloroethylene co-treated with Phthalic Acids] results in decreased expression of SCARB1 mRNA (PMID 34000504)
- [Pesticides co-treated with Phthalic Acids co-treated with Androgen Antagonists] results in decreased expression of SCARB1 mRNA (PMID 29945228)
- [Pesticides co-treated with Phthalic Acids co-treated with Androgen Antagonists] results in increased expression of SFRP2 mRNA (PMID 29945228)
- [Pesticides co-treated with Phthalic Acids co-treated with Androgen Antagonists] results in increased expression of SOX9 mRNA (PMID 29945228)
- [Pesticides co-treated with Phthalic Acids co-treated with Androgen Antagonists] results in increased expression of SRA1 mRNA (PMID 29945228)
- [Pesticides co-treated with Dichlorodiphenyl Dichloroethylene co-treated with Phthalic Acids] results in decreased expression of STAR mRNA (PMID 34000504)
- [Pesticides co-treated with Phthalic Acids co-treated with Androgen Antagonists] results in decreased expression of STAR mRNA (PMID 29945228)

Effects on cell and tissue processes:
- [Pesticides co-treated with Dichlorodiphenyl Dichloroethylene co-treated with Phthalic Acids] affects epididymis development, in Epididymis (PMID 34000504)
- [Pesticides co-treated with Dichlorodiphenyl Dichloroethylene co-treated with Phthalic Acids] affects male genitalia development, in Foreskin (PMID 34000504)
- [Pesticides co-treated with Dichlorodiphenyl Dichloroethylene co-treated with Phthalic Acids] affects male genitalia development, in Seminal Vesicles (PMID 34000504)
- [Pesticides co-treated with Dichlorodiphenyl Dichloroethylene co-treated with Phthalic Acids] affects male genitalia development, in Epididymis (PMID 34000504)
- [Pesticides co-treated with Dichlorodiphenyl Dichloroethylene co-treated with Phthalic Acids] affects male genitalia development, in Testis (PMID 34000504)
- [Pesticides co-treated with Dichlorodiphenyl Dichloroethylene co-treated with Phthalic Acids] affects male genitalia development, in Vas Deferens (PMID 34000504)
- [Pesticides co-treated with Dichlorodiphenyl Dichloroethylene co-treated with Phthalic Acids] affects male genitalia development, in Prostate (PMID 34000504)
- [Pesticides co-treated with Dichlorodiphenyl Dichloroethylene co-treated with Phthalic Acids] affects male gonad development, in Testis (PMID 34000504)
- Phthalic Acids affects male mating behavior (PMID 39248502)
- [Pesticides co-treated with Phthalic Acids co-treated with Androgen Antagonists] affects regulation of male gonad development, in Gonads (PMID 29945228)
- [Pesticides co-treated with Dichlorodiphenyl Dichloroethylene co-treated with Phthalic Acids] affects reproductive system development, in Genitalia (PMID 34000504)
- [Pesticides co-treated with Dichlorodiphenyl Dichloroethylene co-treated with Phthalic Acids] affects spermatogenesis, in Epididymis (PMID 34000504)
- [Pesticides co-treated with Dichlorodiphenyl Dichloroethylene co-treated with Phthalic Acids] affects testosterone biosynthetic process, in Fetus (PMID 34000504)
- [[Pesticides co-treated with Dichlorodiphenyl Dichloroethylene co-treated with Phthalic Acids] affects testosterone biosynthetic process] which results in decreased abundance of Testosterone, in Fetus (PMID 34000504)
